SUN2 (Sad1 and UNC84 domain containing 2)
Signalling relations curated in SPIKE. Organism: Homo sapiens.

- Interacts with: CFLAR (IP) [PMID 17353931]; POLR1E (IP) [PMID 17353931]; ATG12 (IP) [PMID 17353931]; RAB5C (IP) [PMID 17353931]; TMBIM4 (IP) [PMID 17353931]